Organism: Chloroflexus aurantiacus (strain ATCC 29366 / DSM 635 / J-10-fl)

Member: tRNA (guanine-N(7)-)-methyltransferase, gene trmB (Caur_3101), UniProt A9WHH4, EC 2.1.1.33
  guanosine(46) in tRNA + S-adenosyl-L-methionine = N(7)-methylguanosine(46) in tRNA + S-adenosyl-L-homocysteine [RHEA:42708]
  Evidence for the pathway: by sequence model

Pathway: N(7)-methylguanine-tRNA biosynthesis (trna modification) in Chloroflexus aurantiacus (strain ATCC 29366 / DSM 635 / J-10-fl).
